SYNJ2: pathway-derived functional interactions
Reactome functional interaction network. Organism: Homo sapiens.

SYNJ2 is acted on by [expression control] HNF4A.
SYNJ2 is functionally linked, without direction, to [same complex, shared input] AAK1, ACTR2, ACTR3, ADRB2, AGFG1, AMPH, AP2A1, AP2A2, AP2B1, AP2M1, AP2S1, APOB, AREG, ARPC1A, ARPC2, ARPC3, ARPC4, ARPC5, ARRB1, ARRB2, AVP, AVPR2, BIN1, BTC, CBL, CD3D, CD3G, CD4, CFTR, CHRM2, CLTA, CLTB, CLTC, CLTCL1, CTTN, DAB2, DNAJC6, DNM2, DVL2, EGF, EGFR, EPGN, EPN1, EPN2, EPS15, EPS15L1, EREG, FNBP1, FNBP1L, FZD4, GAK, GAPVD1, GRB2, HBEGF, HGS, HIP1, HIP1R, HSPA8, IGF2R, IL7R, ITSN1, KIAA0319, LDLR, LDLRAP1, LRP2, M6PR, NECAP1, PACSIN2, PICALM, RAB5A, REPS1, REPS2, RPS27A, SCARB2, SGIP1, SH3GL2, SH3KBP1, SLC18A3, SLC2A8, SNX9, STAM, STAM2, STON2, SYT1, SYT2, SYT9, TF, TFRC, TGFA, TGOLN2, TRIP10, UBA52, UBB, UBC, VAMP2, VAMP3, VAMP4, VAMP7, VAMP8, WASL, WNT5A.